Curated chemical-gene interactions, Comparative Toxicogenomics Database
Organism: Homo sapiens

The compound results in decreased expression of protein:
- BCL2, BID, CCNB1, CCND1, CCNE1, CDC25C, CDK1, CDK2, CDK4, CDK6 (PMID 16497706)

The compound results in increased expression of protein:
- BAX, CDKN1B, FADD, FAS, TNFSF10 (PMID 16497706)

The compound results in increased cleavage of protein:
- CASP3, CASP6, CASP8, CASP9, PARP1 (PMID 16497706)

The compound results in increased degradation of protein:
- ACIN1 (PMID 16497706)

The compound results in increased expression of mRNA:
- CDKN1B (PMID 16497706)

Compound: panduratin A (MeSH C482884)
